Organism: Coccidioides immitis (strain RS) (Valley fever fungus)

Sub-pathway: (S)-malate from isocitrate
Step 1 of 2: Isocitrate lyase, gene ICL1, UniProt Q96TP5, EC 4.1.3.1, 4.1.3.30
  D-threo-isocitrate = glyoxylate + succinate [RHEA:13245]
  (2S,3R)-3-hydroxybutane-1,2,3-tricarboxylate = pyruvate + succinate [RHEA:16809]
  Cofactors: Mg(2+)
  Location: Glyoxysome
  Function: Catalyzes the formation of succinate and glyoxylate from isocitrate, a key step of the glyoxylate cycle, which operates as an anaplerotic route for replenishing the tricarboxylic acid cycle. Required for growth on ethanol or acetate, but dispensable when fermentable carbon sources are available. Also acts on 2-methylisocitrate.

Pathway: glyoxylate cycle (carbohydrate metabolism) in Coccidioides immitis (strain RS) (Valley fever fungus).
